SHOX2: pathway-derived functional interactions
Reactome functional interaction network. Organism: Homo sapiens.

- SHOX2 is acted on by [expression control] CTBP2, REST, SUZ12, ZNF263.